MNXR170271: reaction in the MetaNetX namespace

Reaction: (9Z,12Z)-octadecadienoate (MNXM1108069) + H(+) (MNXM1) + 1-tetradecanoyl-sn-glycero-3-phosphocholine (MNXM60741) = 1-tetradecanoyl-2-(9Z,12Z-octadecadienoyl)-sn-glycero-3-phosphocholine (MNXM69140) + H2O (WATER)
Mass and charge balanced.
Compounds:
- (9Z,12Z)-octadecadienoate (MNXM1108069; chebi:30245), C18H31O2, charge -1, SMILES CCCCC/C=C\C/C=C\CCCCCCCC(=O)[O-]
- H(+) (MNXM1; mnx:PROTON), H, charge 1, SMILES [H+]
- 1-tetradecanoyl-sn-glycero-3-phosphocholine (MNXM60741; chebi:64489), C22H46NO7P, charge 0, SMILES CCCCCCCCCCCCCC(=O)OC[C@@H](O)COP(=O)([O-])OCC[N+](C)(C)C
- 1-tetradecanoyl-2-(9Z,12Z-octadecadienoyl)-sn-glycero-3-phosphocholine (MNXM69140; chebi:86094), C40H76NO8P, charge 0, SMILES CCCCC/C=C\C/C=C\CCCCCCCC(=O)O[C@H](COC(=O)CCCCCCCCCCCCC)COP(=O)([O-])OCC[N+](C)(C)C
- H2O (WATER; mnx:WATER), H2O, charge 0, SMILES [H]O[H]

The same reaction in each source database:
- Rhea 54392: 1-tetradecanoyl-2-(9Z,12Z-octadecadienoyl)-sn-glycero-3-phosphocholine + H2O = 1-tetradecanoyl-sn-glycero-3-phosphocholine + (9Z,12Z)-octadecadienoate + H(+)
